Human-GEM: C5-branched dibasic acid metabolism
Organism: Homo sapiens
9 reactions and 6 genes.

1. cis-aconitate carboxy-lyase, EC 4.1.1.6
   cis-aconitate + H+ → CO2 + itaconate  (mitochondria)
   Genes: ACOD1
   Evidence: PMID 23610393, 31548418
   Rhea 15254; KEGG R02243; MetaNetX MNXR107402

2. Itaconate:CoA ligase (GDP-forming), EC 6.2.1.5
   CoA + GTP + itaconate ⇌ GDP + itaconyl-CoA + Pi  (mitochondria)
   Genes: (SUCLG1 and SUCLG2) or (SUCLA2 and SUCLG1)
   KEGG R02405; MetaNetX MNXR188279

3. Itaconate:CoA ligase (ADP-forming), EC 6.2.1.5
   ADP + itaconyl-CoA + Pi ⇌ ATP + CoA + itaconate  (mitochondria)
   Genes: (SUCLG1 and SUCLG2) or (SUCLA2 and SUCLG1)
   KEGG R02404; MetaNetX MNXR188281

4. (3S)-citramalyl-CoA hydro-lyase (itaconyl-CoA-forming), EC 4.2.1.56
   H2O + itaconyl-CoA → (3S)-citramalyl-CoA  (mitochondria)
   Genes: AUH
   Evidence: PMID 29056341
   Rhea 13787; KEGG R02491; MetaNetX MNXR107541

5. itaconyl-CoA hydratase ((3S)-citramalyl-CoA), EC 4.2.1.56
   (3S)-citramalyl-CoA ⇌ H2O + mesaconyl-CoA  (mitochondria)
   MetaNetX MNXR101512

6. succinate-CoA ligase (ADP-forming) (mesaconyl-CoA), EC 6.2.1.5
   ADP + mesaconyl-CoA + Pi ⇌ ATP + CoA + mesaconate  (mitochondria)
   Genes: (SUCLG1 and SUCLG2) or (SUCLA2 and SUCLG1)
   MetaNetX MNXR101452

7. succinate-CoA ligase (ADP-forming) (mesaconate), EC 6.2.1.5
   CoA + GTP + mesaconate ⇌ GDP + mesaconyl-CoA + Pi  (mitochondria)
   Genes: (SUCLG1 and SUCLG2) or (SUCLA2 and SUCLG1)
   MetaNetX MNXR101453

8. mesaconyl-CoA hydrolysis
   H2O + mesaconyl-CoA → acetyl-CoA + pyruvate  (mitochondria)
   MetaNetX MNXR101469

9. (3S)-citramalyl-CoA pyruvate-lyase (acetyl-CoA-forming), EC 4.1.3.25
   (3S)-citramalyl-CoA → acetyl-CoA + pyruvate  (mitochondria)
   Genes: CLYBL
   Evidence: PMID 24334609
   Rhea 22613; KEGG R00237; MetaNetX MNXR106437

Genes: SUCLG1, SUCLG2, SUCLA2, AUH, CLYBL, ACOD1